Organism: Homo sapiens
Source: OmniPath curated lncRNA targets

Targets, direction not stated (2):
- ABL1 (ABL proto-oncogene 1, non-receptor tyrosine kinase): ncRDeathDB; PMID 24837367
- BCR (BCR activator of RhoGEF and GTPase): ncRDeathDB; PMID 24837367

lncRNA: lncRNA-BGL3 (beta globin locus transcript 3)
